Pathway figure: Immunomodulatory Properties of Biologically Active Components of Spices Against SARS-CoV-2 and Pan Beta-Coronaviruses
Paper: Potential Immunomodulatory Properties of Biologically Active Components of Spices Against SARS-CoV-2 and Pan β-Coronaviruses. Sourodip Sengupta, et al. Front Cell Infect Microbiol. 2021;11:729622. PMC8431827, F2
Automatic matches of the figure's words to Homo sapiens gene names (unchecked): CXCL8, CCL2, NFE2L2, HMOX1

Caption: Ingenuity Pathway Analysis reveals interaction between bioactive components in spices and inflammation of the airway. Two possible mechanisms depicted through which active components from commonly used spices could help mitigate airway inflammation in COVID-19. One pathway involves inhibiting major pro-inflammatory cytokines and chemokines such as tumor necrosis factor-alpha (TNF-α), interleukins (CXCL8 (IL8), IL6, IL10), and chemokine CCL2; blocking inflammatory signal onset by inhibiting TLR (toll-like receptors) or inhibiting ICAM-1 (intercellular adhesion molecule 1) dependent migration of immune cells to the site of inflammation. Another way bioactive components could maintain inflammatory homeostasis is by targeting the oxidative stress pathway via activation of NFE2L2 (nuclear factor erythroid 2-related factor 2; Nrf2) and HMOX1(heme oxygenase 1). Synergistic effects of spices could also be evaluated, for example, between piperine and curcumin in attenuation of COVID-19 linked hyperinflammatory response. The name of major spice source(s) for the bioactive components are mentioned in boxes (pink). Interactive network constructed using Ingenuity Pathway Analysis (IPA) software (Qiagen Inc., Germantown, MD). Arrow-head indicates activation; bar-head indicates inhibition. Prediction legend indicates the relationship between molecules.
